EC 1.2.1.48: long-chain-aldehyde dehydrogenase (BRENDA) (part 1 of 2)
Reaction: a long-chain aldehyde + NAD+ + H2O = a long-chain carboxylate + NADH + 2 H+
Class: Oxidoreductases > Acting on the aldehyde or oxo group of donors > With NAD+ or NADP+ as acceptor
Synonyms: ALDH10, ALDH3A2, Aldh3b1, ALDH3B2, ALDH3B3, Bt-Aldh, dehydrogenase, long-chain aliphatic aldehyde, FALDH, fatty aldehyde dehydrogenase, fatty aldehyde:NAD+ oxidoreductase, long-chain aldehyde dehydrogenase, long-chain fatty aldehyde dehydrogenase, long-chain-aldehyde dehydrogenase, membrane-bound fatty aldehyde dehydrogenase
BRENDA pathways: aerobic toluene degradation; octane oxidation; propanol degradation
KEGG pathways: Aminobenzoate degradation; Biosynthesis of secondary metabolites; Fatty acid degradation; Glycolysis / Gluconeogenesis; Microbial metabolism in diverse environments; Pyruvate metabolism
MetaCyc pathways: 1,3-dimethylbenzene degradation to 3-methylbenzoate; D-phenylglycine degradation; alkane oxidation; benzoate biosynthesis II (CoA-independent, non-beta-oxidative); benzoate biosynthesis III (CoA-dependent, non-beta-oxidative); ceramide and sphingolipid recycling and degradation (yeast); ethanol degradation II; ethanol degradation III; ethanol degradation IV; fatty acid alpha-oxidation I (plants); hypotaurine degradation; isopropylamine degradation; juvenile hormone III biosynthesis I; juvenile hormone III biosynthesis II; mandelate degradation I; octane oxidation; phytol degradation; salicin biosynthesis; salicortin biosynthesis; sphingosine and sphingosine-1-phosphate metabolism; toluene degradation to benzoate

Protein in Homo sapiens: studied in [Kelson 1997, Carney 2004, van den Brink 2004, Gloerich 2006, Lloyd 2007, Kitamura 2013, Keller 2010]; Sjoegren-Larsson syndrome is caused by mutations in the ALDH3A2 gene. Diversity of mutations and polymorphisms in the fatty aldehyde dehydrogenase gene ALDH3A2 [Rizzo 2005]; Sjögren-Larsson syndrome is caused by mutations in the ALDH3A2 gene that codes for FALDH [Rizzo 2007]; ALDH3A2 (P51648) [Keller 2014]
Reaction and mechanism in Homo sapiens: a long-chain aldehyde + NAD+ + H2O = a long-chain carboxylate + NADH + H+ (the human enzyme FALDH shows a unique reaction mechanism that differs from other ALDHs, modelling giving an alternative model for the reaction mechanism of FALDH, overview. The first step involves the activation of the catalytic Cys241 by deprotonation and subsequent substrate binding. Once Cys241 is deprotonated, it performs a nucleophilic attack on the carbonyl carbon of the fatty aldehyde, which forms a thiohemiacetal. Asn112 supports the orientation of the polar head group by coordinating to the substrate oxygen and subsequently stabilizes a tetrahedral reaction intermediate. In a second step, the collapse of the primarily formed oxyanion then initiates a hydride transfer to the NAD cofactor in a pro-R manner. Subsequently, a water molecule is deprotonated by Glu207 or Glu331 and triggers a nucleophilic attack of the hydroxide anion on the carbonyl carbon. In a final step, a repeated collapse of the oxyanion forms the fatty acid product and releases the covalent bond to Cys241, which remains activated or can be potentially reactivated) [Keller 2014]
Natural substrates and products in Homo sapiens: long-chain aldehyde + NAD+ -> ? [Kelson 1997]; Sjögren-Larsson syndrom is an inherited neurocutaneous disease caused by mutations in the ALDH3A2 gene that codes for fatty aldehyde dehydrogenase, an enzyme involved in lipid metabolism. A rich diversity of mutations and haplotype associations is demonstrated in Sjögren-Larsson syndrom [Carney 2004]; phytenal + NAD+ -> phytenic acid + NADH (the enzyme is involved in the breakdown of phytol) [van den Brink 2004]; hexadecanal + NAD+ + H2O -> hexadecanoic acid + NADH (high activity) [Kitamura 2013]; trans-2-hexadecenal + NAD+ + H2O -> trans-2-decenoic acid + NADH [Kitamura 2013]; cis,cis-9,12-octadecadienal + NAD+ + H2O -> cis,cis-9,12-octadecadienoic acid + NADH (major substrate) [Keller 2010]; long-chain aldehyde + NAD+ + H2O -> long-chain carboxylate + NADH [Keller 2010]; a long-chain aldehyde + NAD+ + H2O -> a long-chain carboxylate + NADH + 2 H+ [Keller 2014]
Substrates and products in Homo sapiens: acetaldehyde + NAD+ + H2O -> acetate + NADH + H+ [Kelson 1997]; arachidic aldehyde + NAD+ + H2O -> arachidic acid + NADH [Kelson 1997]; behenic aldehyde + NAD+ + H2O -> behenic acid + NADH [Kelson 1997]; benzaldehyde + NAD+ + H2O -> benzoate + NADH + H+ [Kelson 1997]; cis,cis-9,12-octadecadienal + NAD+ + H2O -> cis,cis-9,12-octadecadienoic acid + NADH [Kelson 1997]; cis-9-hexadecenal + NAD+ + H2O -> cis-9-hexadecenoic acid + NADH [Kelson 1997]; cis-9-octadecenal + NAD+ + H2O -> cis-9-octadecenoic acid + NADH [Kelson 1997]; crotonaldehyde + NAD+ + H2O -> crotonic acid + NADH [Kelson 1997]; decanal + NAD+ + H2O -> decanoic acid + NADH [Kelson 1997]; dihydrophytal + NAD+ + H2O -> (3R,S,7R,11R)-3,7,11,15-tetramethylhexadecanoic acid + NADH [Kelson 1997]; dodecanal + NAD+ + H2O -> dodecanoic acid + NADH [Kelson 1997]; glutaraldehyde + NAD+ -> glutaric acid + NADH [Kelson 1997]; hexadecanal + NAD+ + H2O -> hexadecanoic acid + NADH [Kelson 1997]; hexanal + NAD+ + H2O -> hexanoate + NADH + H+ [Kelson 1997]; long-chain aldehyde + NAD+ + H2O -> long-chain acid anion + NADH [Kelson 1997]; poor substrates: acetaldehyde, propionaldehyde, crotonaldehyde, glutaraldehyde, benzaldehyde, retinaldehyde [Kelson 1997]; octadecanal + NAD+ + H2O -> octadecanoic acid + NADH [Kelson 1997]; octadecanal + NADP+ <=> octadecanoic acid + NADPH + H+ [Kelson 1997]; octanal + NAD+ + H2O -> octanoic acid + NADH + H+ [Kelson 1997, Lloyd 2007]; pentadecanal + NAD+ + H2O -> pentadecanoic acid + NADH [Kelson 1997]; propionaldehyde + NAD+ + H2O -> propionic acid + NADH [Kelson 1997]; tetradecanal + NAD+ + H2O -> tetradecanoic acid + NADH [Kelson 1997]; tetraeicosanal + NAD+ + H2O -> tetraeicosanoic acid + NADH [Kelson 1997]; phytenal + NAD+ -> phytenic acid + NADH [van den Brink 2004]; cis-11-hexadecenal + NAD+ + H2O -> cis-11-hexadecenoic acid + NADH + H+ [Lloyd 2007]; decanal + NAD+ + H2O -> decanoic acid + NADH + H+ [Lloyd 2007]; dodecanal + NAD+ + H2O -> dodecanoic acid + NADH + H+ [Lloyd 2007]; farnesal + NAD+ + H2O -> farnesoic acid + NADH + H+ [Lloyd 2007]; heptanal + NAD+ + H2O -> heptanoic acid + NADH + H+ [Lloyd 2007]; hexadecanal + NAD+ + H2O -> hexadecanoic acid + NADH + H+ [Lloyd 2007]; catalytically important residues to be involved in alcohol and aldehyde oxidation are Gln-120, Glu-207, Cys-241, Phe-333, Tyr-410 and His-411 [Lloyd 2007]; octadecanal + NAD+ + H2O -> octadecanoic acid + NADH + H+ [Lloyd 2007]; tetradecanal + NAD+ + H2O -> tetradecanoic acid + NADH + H+ [Lloyd 2007]
Substrates and products in Homo sapiens: pyrenedecanal + NAD+ + H2O -> pyrenedecanoic acid + NADH [Keller 2010]; the C-terminal gatekeeper helix is important for directing the substrate specificity of FALDH towards long-chain fatty aldehydes. Substrate funnel properties and substrate specificity, overview [Keller 2014]
Cofactors in Homo sapiens: NAD+ (the enzyme has a much greater specificity for NAD+ as cofactor than NADP+) [Kelson 1997]; NAD+ [van den Brink 2004, Lloyd 2007, Kitamura 2013, Keller 2010]; NAD+ (a series of ALDHs have been shown to bind NAD in a conformation that results in a pro-R-specific hydride transfer during catalysis. The hydride transfer in FALDH is clearly pro-R specific. Residue Glu331 interacts with the ribose-backbone of NAD and assists correct cofactor binding and orientation) [Keller 2014]
Inhibitors (-) in Homo sapiens: alpha,p-dibromoacetophenone (0.03 mM causes 100% inhibition) [Kelson 1997]; Chloral hydrate (25 mM causes 29% inhibition) [Kelson 1997]; Disulfiram (0.065 mM causes 100% inhibition) [Kelson 1997]; iodoacetamide (10 mM causes 96% inhibition) [Kelson 1997]; iodoacetate (10 mM causes 92% inhibition) [Kelson 1997]; N-ethylmaleimide (2 mM causes 43% inhibition) [Kelson 1997]; p-chloromercuribenzoate (0.01 mM causes complete inhibition) [Kelson 1997]; p-hydroxyacetophenone (0.25 mM causes 46% inhibition) [Kelson 1997]; potassium cyanide (1 mM causes 33% inhibition) [Kelson 1997]; Zn2+ (1 mM causes 47% inhibition) [Kelson 1997]
KM in Homo sapiens: 0.006 mM for cis,cis-9,12-octadecadienal [Kelson 1997]; 0.006 mM for dihydrophytal [Kelson 1997]; 0.011 mM for cis-9-octadecenal [Kelson 1997]; 0.012 mM for cis-9-hexadecenal [Kelson 1997]; 0.018 mM for tetraeicosanal [Kelson 1997]; 0.019 mM for dodecanal [Kelson 1997]; 0.021 mM for octadecanal [Kelson 1997]; 0.023 mM for decanal [Kelson 1997]; 0.023 mM for Tetradecanal [Kelson 1997]; 0.028 mM for Pentadecanal [Kelson 1997]; 0.032 mM for octanal [Kelson 1997]; 0.032 mM for hexadecanal [Kelson 1997]; 0.036 mM for behenic aldehyde [Kelson 1997]; 0.038 mM for arachidic aldehyde [Kelson 1997]; 0.05 mM for hexanal [Kelson 1997]; 0.28 mM for NAD+ (reference substrate octadecanal) [Kelson 1997]; 0.8 mM for crotonaldehyde [Kelson 1997]; 1.3 mM for propionaldehyde [Kelson 1997]; 1.44 mM for benzaldehyde [Kelson 1997]; 1.7 mM for Glutaraldehyde [Kelson 1997]; 2.5 mM for acetaldehyde [Kelson 1997]; 8.7 mM for NADP+ (reference substrate octadecanal) [Kelson 1997]; 0.0038 mM for decanal [Lloyd 2007]; 0.0083 mM for hexadecanal [Lloyd 2007]; 0.0103 mM for Tetradecanal [Lloyd 2007]; 0.0136 mM for dodecanal [Lloyd 2007]; 0.02 mM for octadecanal [Lloyd 2007]; 0.023 mM for farnesal [Lloyd 2007]; 0.0343 mM for (11Z)-hexadec-11-enal [Lloyd 2007]; 0.18 mM for NAD+ [Lloyd 2007]
kcat in Homo sapiens: 0.86 s-1 for Tetradecanal [Lloyd 2007]; 0.93 s-1 for farnesal [Lloyd 2007]; 0.95 s-1 for hexadecanal [Lloyd 2007]; 1.28 s-1 for NAD+ [Lloyd 2007]; 1.4 s-1 for (11Z)-hexadec-11-enal [Lloyd 2007]; 1.52 s-1 for octadecanal [Lloyd 2007]; 2.18 s-1 for decanal [Lloyd 2007]; 2.23 s-1 for dodecanal [Lloyd 2007]
Specific activity in Homo sapiens: 33.3 µmol/min/mg [Kelson 1997]
Function in Homo sapiens: malfunction (ALDH3B1 does not cause further impairment of the sphingolipid metabolism in the ALDH3A2-deficient cells) [Kitamura 2013]; metabolism (the enzyme is not involved in the long-chain base metabolism) [Kitamura 2013]; physiological function (the likely physiological function of ALDH3B1 is to oxidize lipid-derived aldehydes generated in the plasma membrane) [Kitamura 2013]; malfunction (deficiency in fatty aldehyde dehydrogenase causes the Sjogren Larsson Syndrome, a rare inherited disorder characterized by ichthyosis, spasticity, and mental retardation) [Keller 2010]; evolution (FALDH belongs to the superfamily of ALDHs, which are homooligomeric enzymes characterized by the presence of a cofactor-binding domain, a catalytic domain and a bridging domain involved in oligomerization. The C-terminal gatekeeper feature is conserved across membrane-associated aldehyde dehydrogenases) [Keller 2014]; malfunction (mutations in the gene coding for membrane-bound fatty aldehyde dehydrogenase (FALDH) lead to toxic accumulation of lipid species and development of the Sjoegren-Larsson Syndrome (SLS), a rare disorder characterized by skin defects and mental retardation. Impaired FALDH function alters the metabolic profiles of connected pathways, molecular mechanism of SLS-causing mutations, overview) [Keller 2014]; the dimeric FALDH displays a an element in its C-terminal region, a gatekeeper helix, which extends over the adjacent subunit, controlling the access to the substrate cavity and helping orientate both substrate cavities towards the membrane surface for efficient substrate transit between membranes and catalytic site. The gatekeeper helix is important for directing the substrate specificity of FALDH towards long-chain fatty aldehydes. Cys241 is the catalytic cysteine in the human enzyme [Keller 2014]
Localisation in Homo sapiens: microsome [Kelson 1997, Lloyd 2007, Keller 2010]; plasma membrane [Kitamura 2013, Keller 2014]; membrane (membrane-bound. Membrane interaction of FALDH via its C-terminal transmembrane membrane domain, detailed overview) [Keller 2014]; peroxisomal membrane [Keller 2014]
Source tissue in Homo sapiens: liver [Kelson 1997]; fibroblast [van den Brink 2004, Keller 2010]; skin fibroblast [Gloerich 2006]; lung [Kitamura 2013]
Post-translational modification in Homo sapiens: palmitoylation [Kitamura 2013]
Variants in Homo sapiens: D245N (NAD+ cosubstrate binding is occuring but catalytic reduction is diminished) [Lloyd 2007]; G185A (disruption of NAD+ binding/utilisation) [Lloyd 2007]; G412R (disruption of interaction of side-chains with substrate) [Lloyd 2007]; H411Y (disruption of the key abstraction of the hydroxyl hydrogen) [Lloyd 2007]; Q445R (substitution in the recombinant protein) [Lloyd 2007]; T184M (disruption of NAD+ binding/utilisation) [Lloyd 2007]; T184R (disruption of NAD+ binding/utilisation) [Lloyd 2007]; C241S (site-directed mutagenesis, inactive active-site mutant) [Keller 2014]; E207Q (site-directed mutagenesis, inactive mutant) [Keller 2014]; E331Q (site-directed mutagenesis, inactive mutant) [Keller 2014]; N112A (site-directed mutagenesis, inactive mutant) [Keller 2014]; Y113F (site-directed mutagenesis, the mutant activity is unaltered compared to wild-type) [Keller 2014]; Y410F (site-directed mutagenesis, the mutant shows normal Vmax/KM levels against octanal and dodecanal and a somewhat reduced but still considerable catalytic capacity for hexadecanal) [Keller 2014]
Subunits in Homo sapiens: x * 54000, SDS-PAGE [Kelson 1997]; x * 57000, SDS-PAGE [Lloyd 2007]; homodimer (2 * 55000, SDS-PAGE) [Keller 2010]; homodimer (human FALDH forms a symmetrical dimer. Each FALDH subunit in the asymmetric unit adopts the canonical aldehyde dehydrogenase fold, including an aminoterminal (N-terminal) cofactor-binding domain (residues 1-79 and 103-208), a catalytic domain (residues 209-419) and an oligomerization domain (residues 82-102 and 420-443) that connects the two subunits of the dimer, and the C-terminal residues 445-460 that form an alpha helix. The recombinant enzyme is truncated and lacks the predicted transmembrane alpha-helical region (residues 464-485) that is not included in the expression constructs, due to incompatibility with the protein production process) [Keller 2014]; the dimeric FALDH displays a an element in its C-terminal region, a gatekeeper helix, which extends over the adjacent subunit, controlling the access to the substrate cavity and helping orientate both substrate cavities towards the membrane surface for efficient substrate transit between membranes and catalytic site. Three-dimensional structure analysis and modelling, overview [Keller 2014]
Molecular weight in Homo sapiens: 54000 Da (x * 54000, SDS-PAGE) [Kelson 1997]; 57000 Da (x * 57000, SDS-PAGE) [Lloyd 2007]; 55000 Da (2 * 55000, SDS-PAGE) [Keller 2010]
pH optimum in Homo sapiens: 9.8 (in glycine buffer) [Kelson 1997]; 9.5 [Lloyd 2007]
Temperature optimum in Homo sapiens: 35 °C [Lloyd 2007]
Thermal stability in Homo sapiens: 47 °C (5 min, the purified enzyme retains only 13% of its original activity) [Kelson 1997]; 52 °C (5 min, 100% loss of activity) [Kelson 1997]
Storage in Homo sapiens: -20°C, 25 mM potassium phosphate, pH 7.5, 5% glycerol, 0.2 mM NAD+, 3 months, retains more than 80% of its original activity [Kelson 1997]; 4°C, 25 mM potassium phosphate, pH 7.5, 5% glycerol, 0.2 mM NAD+, 1 month, retains 67% of its original activity [Kelson 1997]
Crystal structure in Homo sapiens: purified recombinant enzyme, X-ray diffraction structure determination and analysis at 2.1 A resolution, molecular replacement using the human class 3 aldehyde dehydrogenase ALDH3A1, PDB ID 3SZA as search model, and modelling [Keller 2014]
Cloning in Homo sapiens: recombinant His6-FADH expressed in Escherichia coli BL21(DE3) [Lloyd 2007]; expressed in FAA-K1A cells [Kitamura 2013]; gene ALDH3A2, recombinant expression of Strep-tagged enzyme in Escherichia coli, the enzyme lacks the predicted transmembrane alpha-helical region (residues 464-485) that is not included in the expression constructs, due to incompatibility with the protein production process [Keller 2014]
Purification in Homo sapiens: using chromatography on columns consisting of omega-aminohexyl-agarose and 5'-AMP-Sepharose 4B [Kelson 1997]; recombinant His6-FADH purified by anion exchange and metal-chelate chromatography, to 90-95% purity [Lloyd 2007]; recombinant Strep-tagged enzyme from Escherichia coli by affinity chromatography and gel filtration [Keller 2014]
Application in Homo sapiens: medicine (FALDH activity is induced 1.4fold after a 3-day treatment with 0.8 mM bezafibrate in fibroblasts of control subjects. In fibroblasts of two Sjögren-Larsson patients homozygous for the p.R228C substitution, FALDH activity could by induced to 37% of control values by bezafibrate treatment. mRNA analysis in fibroblasts of these patients also reveals a mean 1.8fold induction of FALDH mRNA after bezafibrate treatment. No induction is observed in fibroblasts of patients with mutations that cause instability of FALDH mRNA or that result in a protein without any residual activity) [Gloerich 2006]; medicine (diagnosis and therapeutic approaches of Sjögren-Larsson syndrome) [Rizzo 2007]; medicine (direct link between FALDH inactivation and disease pathology of Sjögren-Larsson syndrome caused by accumulation of alcohols) [Lloyd 2007]
Names used in Homo sapiens: ALDH3A2 [Carney 2004, Rizzo 2005, Gloerich 2006, Rizzo 2007, Keller 2010, Keller 2014]; ALDH10 [van den Brink 2004]; FALDH [van den Brink 2004, Gloerich 2006, Rizzo 2007, Lloyd 2007, Keller 2014]; fatty aldehyde dehydrogenase [van den Brink 2004, Lloyd 2007, Keller 2010, Keller 2014]; ALDH3A2 (Sjögren-Larsson syndrome is caused by mutations in the ALDH3A2 gene that codes for FALDH) [Rizzo 2007]; Aldh3b1 [Kitamura 2013]; membrane-bound fatty aldehyde dehydrogenase [Keller 2014]

Protein in Geobacillus thermoleovorans: Q9FAB1 [Kato 2009]
Natural substrates and products in Geobacillus thermoleovorans: acetaldehyde + NAD+ + H2O -> acetate + NADH + H+ [Kato 2009]; benzaldehyde + NAD+ + H2O -> benzoate + NADH + H+ [Kato 2009]; betaine aldehyde + NAD+ + H2O -> ? [Kato 2009]; glyceraldehyde + NAD+ + H2O -> ? [Kato 2009]; hexanal + NAD+ + H2O -> ? [Kato 2009]; enzyme has high activity against aliphatic long-chain aldehydes such as tetradecanal, Bt-Aldh represents thermophilic aldehyde dehydrogenases responsible for degradation of long-chain alkanes [Kato 2009]; octanal + NAD+ + H2O -> octanoate + NADH + H+ [Kato 2009]; p-cumic aldehyde + NAD+ + H2O -> ? [Kato 2009]; retinal + NAD+ + H2O -> ? [Kato 2009]
Substrates and products in Geobacillus thermoleovorans: dodecanal + NAD+ + H2O -> dodecanoic acid + NADH + H+ (50% of the activity with tetradecanal) [Kato 2009]; hexanal + NAD+ + H2O -> hexanoic acid + NADH + H+ (50% of the activity with tetradecanal) [Kato 2009]; enzyme displays high activity against aliphatic long-chain aldehydes such as tetradecanal [Kato 2009]; octanal + NAD+ + H2O -> octanoic acid + NADH + H+ (50% of the activity with tetradecanal) [Kato 2009]; tetradecanal + NAD+ + H2O -> tetradecanoic acid + NADH + H+ [Kato 2009]
Cofactors in Geobacillus thermoleovorans: NAD+ (activity of Bt-Aldh is doubled in the presence of NAD+ than NADP+) [Kato 2009]; NADH [Kato 2009]; NADP+ [Kato 2009]; NADPH (about 50% of the activity with NADH) [Kato 2009]
Metals and ions in Geobacillus thermoleovorans: Ba2+ (activity is elevated 2fold in the presence of 2 mM) [Kato 2009]; Ba2+ (2 mM, 2-3fold stimulation) [Kato 2009]; Ca2+ (activity is elevated 2fold in the presence of 2 mM) [Kato 2009]; Ca2+ (2 mM, 2-3fold stimulation) [Kato 2009]; Sr2+ (activity is elevated 3fold in the presence of 2 mM) [Kato 2009]; Sr2+ (2 mM, 2-3fold stimulation) [Kato 2009]
Activators (+) in Geobacillus thermoleovorans: alkane (transcriptional induction of Bt-aldh gene by alkane, Bt-aldh dramatically increases after 10 day cultivation, exactly when the alkane degradation starts) [Kato 2009]
Inhibitors (-) in Geobacillus thermoleovorans: EDTA (2 mM, 63% residual activity; 63% relative activity) [Kato 2009]; Mg2+ (14% relative activity with 2 mM MgCl2 compared to the activity without metal ions; 2 mM, 14% residual activity) [Kato 2009]; Zn2+ (2 mM, 0.1% residual activity; relative activity is above 1% with 2 mM ZnCl2 compared to the activity without metal ions) [Kato 2009]
Specific activity in Geobacillus thermoleovorans: 110% relative activity with 2 mM MnCl2 compared to the activity without metal ions, pH 10, 50 mM glycine buffer, 37°C, 1 mM hexanal, 1 mM NAD+ [Kato 2009]; 120% relative activity with 2 mM CoCl2 compared to the activity without metal ions, pH 10, 50 mM glycine buffer, 37°C, 1 mM hexanal, 1 mM NAD+ [Kato 2009]; 14% relative activity with 2 mM MgCl2 compared to the activity without metal ions, pH 10, 50 mM glycine buffer, 37°C, 1 mM hexanal, 1 mM NAD+ [Kato 2009]; 190% relative activity with 2 mM CaCl2 EDTA compared to the activity without metal ions, pH 10, 50 mM glycine buffer, 37°C, 1 mM hexanal, 1 mM NAD+ [Kato 2009]; 210% relative activity with 2 mM BaCl2 compared to the activity without metal ions, pH 10, 50 mM glycine buffer, 37°C, 1 mM hexanal, 1 mM NAD+ [Kato 2009]; 340% relative activity with 2 mM SrCl2 compared to the activity without metal ions, pH 10, 50 mM glycine buffer, 37°C, 1 mM hexanal, 1 mM NAD+ [Kato 2009]; 63% relative activity with 2 mM EDTA compared to the activity without metal ions, pH 10, 50 mM glycine buffer, 37°C, 1 mM hexanal, 1 mM NAD+ [Kato 2009]; 87% relative activity with 2 mM CuCl2 compared to the activity without metal ions, pH 10, 50 mM glycine buffer, 37°C, 1 mM hexanal, 1 mM NAD+ [Kato 2009]; 97% relative activity with 2 mM NiCl2 compared to the activity without metal ions, pH 10, 50 mM glycine buffer, 37°C, 1 mM hexanal, 1 mM NAD+ [Kato 2009]; in the range of substrate aldehydes with carbon numbers C2 to C14, Bt-Aldh is the most active against C14, tetradecanal at 55°C, the activity against tetradecanal is 73times higher than that against octanal [Kato 2009]; relative activity is above 1% with 2 mM ZnCl2 compared to the activity without metal ions, pH 10, 50 mM glycine buffer, 37°C, 1 mM hexanal, 1 mM NAD+ [Kato 2009]
Expression in Geobacillus thermoleovorans: up-regulated (expression level is dramatically increased when alkane degradation is started) [Kato 2009]
Subunits in Geobacillus thermoleovorans: octamer (8 * 55000, determined by SDS-PAGE) [Kato 2009]; octamer (8 * 53886, calculated, 8 * 55000, SDS-PAGE) [Kato 2009]
Molecular weight in Geobacillus thermoleovorans: 53886 Da (8 * 53886, calculated, 8 * 55000, SDS-PAGE) [Kato 2009]; 53890 Da (monomer is calculated from the 497 amino acid residues) [Kato 2009]; 55000 Da (8 * 55000, determined by SDS-PAGE) [Kato 2009]; 55000 Da (8 * 53886, calculated, 8 * 55000, SDS-PAGE) [Kato 2009]; 410000 Da (gel filtration) [Kato 2009]; 410000 Da (estimated by gel filtration) [Kato 2009]
pH optimum in Geobacillus thermoleovorans: 10 [Kato 2009]
Temperature optimum in Geobacillus thermoleovorans: 50-55 °C [Kato 2009]
Temperature range in Geobacillus thermoleovorans: 50-55 °C (optimum condition for activity) [Kato 2009]
Thermal stability in Geobacillus thermoleovorans: 55 °C (stable up to) [Kato 2009]; 70 °C (activity decreases to 12.7% after a heat treatment at 70°C for 30 min) [Kato 2009]; 70 °C (30 min, 12.7% residual activity) [Kato 2009]
Cloning in Geobacillus thermoleovorans: expression and overproduction in Escherichia coli [Kato 2009]; expression in Escherichia coli [Kato 2009]
Purification in Geobacillus thermoleovorans: crude enzyme solution is applied to an anionic exchange column and eluted by linearly increasing the NaCl concentration from 0-1.0 M in 50 mM Tris-HCl at pH 7.0 [Kato 2009]
Names used in Geobacillus thermoleovorans: Bt-Aldh [Kato 2009]; long-chain-aldehyde dehydrogenase [Kato 2009]

Protein in Mus musculus: studied in [Keller 2010]; Aldh3b2 (E9Q3E1), Aldh3b3 (J3QMK6) [Kitamura 2015]
Natural substrates and products in Mus musculus: cis,cis-9,12-octadecadienal + NAD+ + H2O -> cis,cis-9,12-octadecadienoic acid + NADH (major substrate) [Keller 2010]; long-chain aldehyde + NAD+ + H2O -> long-chain acid anion + NADH [Keller 2010]
Substrates and products in Mus musculus: pyrenedecanal + NAD+ + H2O -> pyrenedecanoic acid + NADH [Keller 2010]; hexadecanal + NAD+ + H2O -> hexadecanoate + NADH + 2 H+ [Kitamura 2015]; the enzyme ALDH3B2 exhibits broad substrate preferences from medium- to long-chain aldehydes [Kitamura 2015]; the enzyme ALDH3B3 exhibits broad substrate preferences from medium- to long-chain aldehydes [Kitamura 2015]
Cofactors in Mus musculus: NAD+ [Keller 2010, Kitamura 2015]
Function in Mus musculus: evolution (the enzyme is a member of the ALDH3 family) [Kitamura 2015]; physiological function (ALDH3 family members (ALDH3A1, ALDH3A2, ALDH3B1, ALDH3B2 and ALDH3B3) are responsible for the removal of lipid-derived aldehydes) [Kitamura 2015]; physiological function (ALDH3 family members (ALDH3A1, ALDH3A2, ALDH3B1, ALDH3B2 and ALDH3B3) are responsible for the removal of lipid-derived aldehydes. Isozyme ALDH3B2 probably acts to remove lipid-derived aldehydes in lipid droplets generated via oxidative stress as a quality control mechanism) [Kitamura 2015]
Localisation in Mus musculus: microsome [Keller 2010]; lipid droplet [Kitamura 2015]; the C-terminal regions, particularly the two tryptophan residues (Trp462 and Trp469) of isozyme ALDH3B2 and the two arginine residues (Arg462 and Arg463) of isozyme ALDH3B3, are important for the determination of their specific localization [Kitamura 2015]; plasma membrane [Kitamura 2015]
Source tissue in Mus musculus: adrenal gland [Keller 2010]; cerebellum [Keller 2010]; cerebrum [Keller 2010]; heart (low activity) [Keller 2010]; kidney [Keller 2010]; large intestine [Keller 2010]; liver [Keller 2010]; lung [Keller 2010]; ovary (high activity) [Keller 2010]; skeletal muscle (low activity) [Keller 2010]; spleen [Keller 2010]; stomach [Keller 2010]; stomach (high activity) [Keller 2010]; subcutaneous adipose tissue [Keller 2010]; testis (high activity) [Keller 2010]; visceral fat (high activity) [Keller 2010]
Post-translational modification in Mus musculus: lipoprotein (enzyme ALDH3B2 is modified by prenylation at its C-terminus. The modification greatly influences its membrane localization and enzymatic activity towards hexadecanal) [Kitamura 2015]; lipoprotein (enzyme ALDH3B3 is modified by prenylation at its C-terminus. The modification greatly influences its membrane localization and enzymatic activity towards hexadecanal) [Kitamura 2015]
Subunits in Mus musculus: homodimer (2 * 55000, SDS-PAGE) [Keller 2010]
Molecular weight in Mus musculus: 55000 Da (2 * 55000, SDS-PAGE) [Keller 2010]
Names used in Mus musculus: ALDH3A2 [Keller 2010]; fatty aldehyde dehydrogenase [Keller 2010]; ALDH3B2 [Kitamura 2015]; ALDH3B3 [Kitamura 2015]

Protein in Acinetobacter sp.: studied in [Ishige 2000]
Natural substrates and products in Acinetobacter sp.: long-chain aldehyde + NAD+ -> ? (the enzyme plays a significant role in n-alkane utilization, especially in intracellular wax ester synthesis) [Ishige 2000]
Substrates and products in Acinetobacter sp.: benzaldehyde + NAD+ + H2O -> benzoate + NADH + H+ (66% activity toward tetradecanal) [Ishige 2000]; cis-9-hexadecenal + NAD+ + H2O -> cis-9-hexadecenoic acid + NADH (31% activity toward tetradecanal) [Ishige 2000]; long-chain aldehyde + NAD+ + H2O -> long-chain acid anion + NADH [Ishige 2000]; m-fluorobenzaldehyde + NAD+ + H2O -> m-fluorobenzoic acid + NADH + H+ [Ishige 2000]; m-methylbenzaldehyde + NAD+ + H2O -> m-methylbenzoic acid + NADH (36% activity toward tetradecanal) [Ishige 2000]; not: acetaldehyde [Ishige 2000]; not: propionaldehyde [Ishige 2000]; o-fluorobenzaldehyde + NAD+ + H2O -> o-fluorobenzoic acid + NADH + H+ [Ishige 2000]; p-chlorobenzaldehyde + NAD+ + H2O -> p-chlorobenzoic acid + NADH + H+ [Ishige 2000]; p-fluorobenzaldehyde + NAD+ + H2O -> p-fluorobenzoic acid + NADH + H+ [Ishige 2000]; tetradecanal + NAD+ + H2O -> tetradecanoic acid + NADH (highest activity) [Ishige 2000]; trans-2-decenal + NAD+ + H2O -> trans-2-decenoic acid + NADH (32% activity toward tetradecanal) [Ishige 2000]; trans-cinnamaldehyde + NAD+ + H2O -> trans-cinnamic acid + NADH (38% activity toward tetradecanal) [Ishige 2000]
Cofactors in Acinetobacter sp.: NAD+ (the enzyme does not use NADP+ as cofactor) [Ishige 2000]
Metals and ions in Acinetobacter sp.: Mg2+ (1 mM causes 35% increase in activity) [Ishige 2000]
Inhibitors (-) in Acinetobacter sp.: Ag+ (1 mM causes complete inhibition) [Ishige 2000]; Cu2+ (1 mM causes 63% inhibition) [Ishige 2000]; Fe3+ (1 mM causes complete inhibition) [Ishige 2000]; Hg2+ (1 mM causes complete inhibition) [Ishige 2000]; iodoacetate (1 mM causes strong inhibition) [Ishige 2000]; Mn2+ (1 mM causes 37% inhibition) [Ishige 2000]; N-ethylmaleimide (1 mM causes complete inhibition) [Ishige 2000]; p-chloromercuribenzoate (1 mM causes complete inhibition) [Ishige 2000]; Pb2+ (1 mM causes complete inhibition) [Ishige 2000]; Zn2+ (1 mM causes 44% inhibition) [Ishige 2000]
Specific activity in Acinetobacter sp.: 10.9 µmol/min/mg (purified recombinant enzyme from Escherichia coli, tetradecanal used as substrate) [Ishige 2000]
Subunits in Acinetobacter sp.: x * 55496, calculated from the deduced amino acid sequence [Ishige 2000]; tetramer (4 * 55000, SDS-PAGE, recombinant enzyme from Escherichia coli) [Ishige 2000]
Molecular weight in Acinetobacter sp.: 55000 Da (4 * 55000, SDS-PAGE, recombinant enzyme from Escherichia coli) [Ishige 2000]; 55496 Da (x * 55496, calculated from the deduced amino acid sequence) [Ishige 2000]; 232000 Da (gel filtration, purified recombinant enzyme from Escherichia coli) [Ishige 2000]
pH optimum in Acinetobacter sp.: 9.5 [Ishige 2000]
Temperature optimum in Acinetobacter sp.: 43 °C [Ishige 2000]
Thermal stability in Acinetobacter sp.: 30 °C (30 min, pH 7.5 to 9.0, more than 90% of activity remains) [Ishige 2000]; 60 °C (30 min, 90% of activity remains) [Ishige 2000]
Cloning in Acinetobacter sp.: gene ald1 cloned from the chromosomal DNA of the bacterium and expressed in Escherichia coli [Ishige 2000]
Purification in Acinetobacter sp.: including chromatography in a Resource Q column, recombinant enzyme from Escherichia coli also purified [Ishige 2000]

References:
[Kelson 1997] Kelson, T.L.; Secor McVoy, J.R.; Rizzo, W.B. Human liver fatty aldehyde dehydrogenase: microsomal localization, purification, and biochemical characterization (1997), Biochim. Biophys. Acta, 1335, 99-110.
[Ishige 2000] Ishige, T.; Tani, A.; Sakai, Y.; Kato, N. Long-chain aldehyde dehydrogenase that participates in n-alkane utilization and wax ester synthesis in Acinetobacter sp. strain M-1 (2000), Appl. Environ. Microbiol., 66, 3481-3486.
[Carney 2004] Carney, G.; Wei, S.; Rizzo, W.B. Sjogren-Larsson syndrome: seven novel mutations in the fatty aldehyde dehydrogenase gene ALDH3A2 (2004), Hum. Mutat., 24, 186.
[van den Brink 2004] van den Brink, D.M.; van Miert, J.N.; Dacremont, G.; Rontani, J.F.; Jansen, G.A.; Wanders, R.J. Identification of fatty aldehyde dehydrogenase in the breakdown of phytol to phytanic acid (2004), Mol. Genet. Metab., 82, 33-37.
[Rizzo 2005] Rizzo, W.B.; Carney, G. Sjoegren-Larsson syndrome: diversity of mutations and polymorphisms in the fatty aldehyde dehydrogenase gene (ALDH3A2) (2005), Hum. Mutat., 26, 1-10.
[Gloerich 2006] Gloerich, J.; Ijlst, L.; Wanders, R.J.; Ferdinandusse, S. Bezafibrate induces FALDH in human fibroblasts; implications for Sjoegren-Larsson syndrome (2006), Mol. Genet. Metab., 89, 111-115.
[Rizzo 2007] Rizzo, W.B. Sjoegren-Larsson syndrome: Molecular genetics and biochemical pathogenesis of fatty aldehyde dehydrogenase deficiency (2007), Mol. Genet. Metab., 90, 1-9.
[Lloyd 2007] Lloyd, M.D.; Boardman, K.D.; Smith, A.; van den Brink, D.M.; Wanders, R.J.; Threadgill, M.D. Characterisation of recombinant human fatty aldehyde dehydrogenase: implications for Sjoegren-Larsson syndrome (2007), J. Enzyme Inhib. Med. Chem., 22, 584-590.
[Kato 2009] Kato, T.; Miyanaga, A.; Kanaya, S.; Morikawa, M. Gene cloning and characterization of an aldehyde dehydrogenase from long-chain alkane-degrading Geobacillus thermoleovorans B23 (2009), Extremophiles, 14, 33-39.
[Kitamura 2013] Kitamura, T.; Naganuma, T.; Abe, K.; Nakahara, K.; Ohno, Y.; Kihara, A. Substrate specificity, plasma membrane localization, and lipid modification of the aldehyde dehydrogenase ALDH3B1 (2013), Biochim. Biophys. Acta, 1831, 1395-1401.
[Keller 2010] Keller, M.; Watschinger, K.; Golderer, G.; Maglione, M.; Sarg, B.; Lindner, H.; Werner-Felmayer, G.; Terrinoni, A.; Wanders, R.; Werner, E. Monitoring of fatty aldehyde dehydrogenase by formation of pyrenedecanoic acid from pyrenedecanal (2010), J. Lipid Res., 51, 1554-1559.
[Kitamura 2015] Kitamura, T.; Takagi, S.; Naganuma, T.; Kihara, A. Mouse aldehyde dehydrogenase ALDH3B2 is localized to lipid droplets via two C-terminal tryptophan residues and lipid modification (2015), Biochem. J., 465, 79-87 .
[Keller 2014] Keller, M.A.; Zander, U.; Fuchs, J.E.; Kreutz, C.; Watschinger, K.; Mueller, T.; Golderer, G.; Liedl, K.R.; Ralser, M.; Kraeutler, B.; Werner, E.R.; Marquez, J.A. A gatekeeper helix determines the substrate specificity of Sjoegren-Larsson Syndrome enzyme fatty aldehyde dehydrogenase (2014), Nat. Commun., 5, 4439 .